Reaction: S-adenosyl-L-homocysteine + 5 H(+) + (E)-sinapoyl-CoA = S-adenosyl-L-methionine + 5-Hydroxyferuloyl-CoA
Mass and charge balanced.
Compounds:
- S-adenosyl-L-homocysteine (MNXM1102167; chebi:57856), C14H20N6O5S, charge 0, SMILES NC1=NC=NC2=C1N=CN2[C@@H]1O[C@H](CSCC[C@H]([NH3+])C(=O)[O-])[C@@H](O)[C@H]1O
- H(+) (MNXM1; mnx:PROTON), H, charge 1, SMILES [H+]
- (E)-sinapoyl-CoA (MNXM953; chebi:57393), C32H42N7O20P3S, charge -4, SMILES COC1=CC(/C=C/C(=O)SCCNC(=O)CCNC(=O)[C@H](O)C(C)(C)COP(=O)([O-])OP(=O)([O-])OC[C@H]2O[C@@H](N3C=NC4=C3N=CN=C4N)[C@H](O)[C@@H]2OP(=O)([O-])[O-])=CC(OC)=C1O
- S-adenosyl-L-methionine (MNXM1363767; chebi:59789), C15H23N6O5S, charge 1, SMILES C[S+](CC[C@H]([NH3+])C(=O)[O-])C[C@H]1O[C@@H](N2C=NC3=C2N=CN=C3N)[C@H](O)[C@@H]1O
- 5-Hydroxyferuloyl-CoA (MNXM1369071; keggC:C12203), C31H44N7O20P3S, charge 0, SMILES COC1=C(O)C(O)=CC(/C=C/C(=O)SCCNC(=O)CCNC(=O)[C@H](O)C(C)(C)COP(=O)(O)OP(=O)(O)OC[C@H]2O[C@@H](N3C=NC4=C3N=CN=C4N)[C@H](O)[C@@H]2OP(=O)(O)O)=C1

The same reaction in each source database:
- KEGG: 5-Hydroxyferuloyl-CoA + S-Adenosyl-L-methionine <=> Sinapoyl-CoA + S-Adenosyl-L-homocysteine
- MetaCyc: S-adenosyl-L-methionine + 5-hydroxy-feruloyl-CoA => H+ + S-adenosyl-L-homocysteine + sinapoyl-CoA
- Rhea: (E)-5-hydroxyferuloyl-CoA + S-adenosyl-L-methionine = (E)-sinapoyl-CoA + S-adenosyl-L-homocysteine + H(+)
- ModelSEED: S-Adenosyl-L-methionine + 5-Hydroxyferuloyl-CoA = S-Adenosyl-homocysteine + H+ + Sinapoyl-CoA

Names: S-adenosyl-L-methionine:caffeoyl-CoA 3-O-methyltransferase; R06578; rxn907_x; caffeoyl-CoA O-methyltransferase
EC numbers: 2.1.1.104 (caffeoyl-CoA O-methyltransferase)
Source identifiers: KEGG R06578, MetaCyc RXN-1123, Rhea 64860, ModelSEED rxn04432, ModelSEED rxn33703
MetaNetX MNXR110365
